Thiamine diphosphate biosynthesis in Pseudomonas aeruginosa (strain ATCC 15692 / DSM 22644 / CIP 104116 / JCM 14847 / LMG 12228 / 1C / PRS 101 / PAO1)

Class: Cofactor biosynthesis

Member: Phosphomethylpyrimidine synthase, gene thiC (PA4973), UniProt Q9HUJ2, EC 4.1.99.17
  5-amino-1-(5-phospho-beta-D-ribosyl)imidazole + S-adenosyl-L-methionine = 4-amino-2-methyl-5-(phosphooxymethyl)pyrimidine + CO + 5'-deoxyadenosine + formate + L-methionine + 3 H(+) [RHEA:24840]
  Cofactors: [4Fe-4S] cluster
  Evidence for the pathway: by sequence model
Member: Thiazole synthase, gene thiG (PA0381), UniProt Q9I6B4, EC 2.8.1.10
  [ThiS sulfur-carrier protein]-C-terminal-Gly-aminoethanethioate + 2-iminoacetate + 1-deoxy-D-xylulose 5-phosphate = [ThiS sulfur-carrier protein]-C-terminal Gly-Gly + 2-[(2R,5Z)-2-carboxy-4-methylthiazol-5(2H)-ylidene]ethyl phosphate + 2 H2O + H(+) [RHEA:26297]
  Location: Cytoplasm
  Function: Catalyzes the rearrangement of 1-deoxy-D-xylulose 5-phosphate (DXP) to produce the thiazole phosphate moiety of thiamine. Sulfur is provided by the thiocarboxylate moiety of the carrier protein ThiS. In vitro, sulfur can be provided by H(2)S.
  Evidence for the pathway: by sequence model
Member: tRNA sulfurtransferase, gene thiI (PA5118), UniProt Q9HU66, EC 2.8.1.4
  [ThiI sulfur-carrier protein]-S-sulfanyl-L-cysteine + a uridine in tRNA + 2 reduced [2Fe-2S]-[ferredoxin] + ATP + H(+) = [ThiI sulfur-carrier protein]-L-cysteine + a 4-thiouridine in tRNA + 2 oxidized [2Fe-2S]-[ferredoxin] + AMP + diphosphate [RHEA:24176]
  [ThiS sulfur-carrier protein]-C-terminal Gly-Gly-AMP + S-sulfanyl-L-cysteinyl-[cysteine desulfurase] + AH2 = [ThiS sulfur-carrier protein]-C-terminal-Gly-aminoethanethioate + L-cysteinyl-[cysteine desulfurase] + A + AMP + 2 H(+) [RHEA:43340]
  Location: Cytoplasm
  Evidence for the pathway: by sequence model
Member: Glycine oxidase, gene thiO (PA4548), UniProt P33642, EC 1.4.3.19
  glycine + O2 + H2O = glyoxylate + H2O2 + NH4(+) [RHEA:11532]
  sarcosine + O2 + H2O = methylamine + glyoxylate + H2O2 [RHEA:15165]
  Cofactors: FAD
  Evidence for the pathway: by similarity

Sub-pathway: thiamine phosphate from 4-amino-2-methyl-5-diphosphomethylpyrimidine and 4-methyl-5-(2-phosphoethyl)-thiazole
Step 1 of 1: Thiamine-phosphate synthase, gene thiE (PA3976), UniProt Q9HX40, EC 2.5.1.3
  2-[(2R,5Z)-2-carboxy-4-methylthiazol-5(2H)-ylidene]ethyl phosphate + 4-amino-2-methyl-5-(diphosphooxymethyl)pyrimidine + 2 H(+) = thiamine phosphate + CO2 + diphosphate [RHEA:47844]
  2-(2-carboxy-4-methylthiazol-5-yl)ethyl phosphate + 4-amino-2-methyl-5-(diphosphooxymethyl)pyrimidine + 2 H(+) = thiamine phosphate + CO2 + diphosphate [RHEA:47848]
  4-methyl-5-(2-phosphooxyethyl)-thiazole + 4-amino-2-methyl-5-(diphosphooxymethyl)pyrimidine + H(+) = thiamine phosphate + diphosphate [RHEA:22328]
  Cofactors: Mg(2+)
  Function: Condenses 4-methyl-5-(beta-hydroxyethyl)thiazole monophosphate (THZ-P) and 2-methyl-4-amino-5-hydroxymethyl pyrimidine pyrophosphate (HMP-PP) to form thiamine monophosphate (TMP).
  Evidence for the pathway: by sequence model
